MNXR185704: reaction in the MetaNetX namespace

Reaction: 2-oxindole-3-acetate + Glucosylated-Glucose-Acceptors = 1-(2-oxindole-3-acetyl)-beta-D-glucose
Not balanced or not checked.

The same reaction in each source database:
- ModelSEED rxn44400: 2-indolinone-3-acetate + Glucosylated-Glucose-Acceptors = 1-O-{2-oxoindol-3-ylacetyl)-beta-D-glucopyranoside
